2-methylbutyronitrile (cpd22628) in ModelSEED biochemistry

formula C5H9N, charge 0, mass 83.0; SMILES CC[C@H](C)C#N; InChIKey RCEJCSULJQNRQQ-YFKPBYRVSA-N

Synonyms: (2S)-2-cyanobutane; (2S)-2-methylbutanenitrile; (2S)-2-methylbutyronitrile; (2S)-methylbutanenitrile; (2S)-methylbutyronitrile; (S)-2-cyanobutane; (S)-2-methylbutanenitrile

MetaCyc CPD-10275; ChEBI 134630

Formed in:
- (Z)-2-methylbutanal oxime => H2O + 2-methylbutyronitrile (rxn25731, EC 1.14.13.-)
Consumed in:
- NADPH + O2 + H+ + 2-methylbutyronitrile => H2O + NADP + 2-Hydroxy-2-methylbutyronitriles (rxn25732, EC 1.14.13.-)
- NADPH + O2 + H+ + 2-methylbutyronitrile => H2O + NADP + (2R)-2-Hydroxy-2-methylbutanenitrile (rxn37423, EC 1.14.13.-)
- O2 + Reduced flavin + 2-methylbutyronitrile <=> H2O + H+ + Flavin + 2-Hydroxy-2-methylbutyronitriles (rxn43953)
- O2 + 2-methylbutyronitrile + reduced [NADPH--hemoprotein reductase] <=> H2O + H+ + 2-Hydroxy-2-methylbutyronitriles + oxidized [NADPH--hemoprotein reductase] (rxn53226)